Caption: Schematic representation of the melanogenesis pathway in vertebrate melanocytes that generates eumelanic and pheomelanic traits. ASIP: agouti signalling protein; AGRP: agouti-related protein; MSH: alpha-melanocyte-stimulating hormone; MC1R: melanocortin 1 receptor; cAMP: cyclic adenosine monophosphate; GSH: glutathione.
Paper: The expression of melanin-based plumage is separately modulated by exogenous oxidative stress and a melanocortin. Ismael Galván, et al. Proc Biol Sci. 2009 Sep 7;276(1670):3089-3097. PMC2817136, F1
Pathway figure: Schematic representation of the melanogenesis pathway in vertebrate melanocytes that generates eumelanic and pheomelanic traits
